Relations of Homo sapiens AOX3P-AOX2P in Comparative Toxicogenomics Database, through Pathway Commons

AOX3P-AOX2P is affected by aflatoxin B1 [PMID 30157460]; benzo[a]pyrene [PMID 30157460].